Curated chemical-gene interactions, Comparative Toxicogenomics Database
Organism: Platichthys flesus

The compound results in increased expression of mRNA:
- CYCS, FOS, RAN, SOD1, TXN (PMID 16624402)

The compound results in decreased expression of mRNA:
- CYP1A, PON2 (PMID 16624402)

Interactions in context:
- the compound inhibits the reaction [Methylcholanthrene results in increased expression of CYP1A mRNA] (PMID 16714392)

Compound: Cadmium (MeSH D002104)
